Type: complex
Organism: Homo sapiens

Curated causal relations that act on it:
FZD2 (Frizzled-2) up-regulates the activity of [this complex].
  Evidence (PMID 21952300): The non-canonical WNT ligand WNT5A activates the histone methyltransferase SET domain bifurcated 1 (SETDB1)42. SETDB1 forms a complex with chromodomain helicase DNA-binding 7 (CHD7) and NEMO-like kinase (NLK) to inhibit the ability of PPARγ to transcriptionally activate its downstream metabolic target genes in the MSC cell line ST2 and in 3T3‑L1 cells42,43.

CHD7 (ATP-dependent chromatin remodeler CHD7) is a component of [this complex].
  Evidence (PMID 21952300; Mus musculus): The non-canonical WNT ligand WNT5A activates the histone methyltransferase SET domain bifurcated 1 (SETDB1)42. SETDB1 forms a complex with chromodomain helicase DNA-binding 7 (CHD7) and NEMO-like kinase (NLK) to inhibit the ability of PPARγ to transcriptionally activate its downstream metabolic target genes in the MSC cell line ST2 and in 3T3‑L1 cells42,43.

NLK (Serine/threonine-protein kinase NLK) is a component of [this complex].
  Evidence (PMID 21952300; Mus musculus): The non-canonical WNT ligand WNT5A activates the histone methyltransferase SET domain bifurcated 1 (SETDB1)42. SETDB1 forms a complex with chromodomain helicase DNA-binding 7 (CHD7) and NEMO-like kinase (NLK) to inhibit the ability of PPARγ to transcriptionally activate its downstream metabolic target genes in the MSC cell line ST2 and in 3T3‑L1 cells42,43.

SETDB1 (Histone-lysine N-methyltransferase SETDB1) is a component of [this complex].
  Evidence (PMID 21952300; Mus musculus): The non-canonical WNT ligand WNT5A activates the histone methyltransferase SET domain bifurcated 1 (SETDB1)42. SETDB1 forms a complex with chromodomain helicase DNA-binding 7 (CHD7) and NEMO-like kinase (NLK) to inhibit the ability of PPARγ to transcriptionally activate its downstream metabolic target genes in the MSC cell line ST2 and in 3T3‑L1 cells42,43.

Regulated entity: SETDB1/NLK/CHD7
Identifier: SIGNOR-C189
Members: SETDB1, CHD7, NLK